Reaction: 2-deoxy-alpha-D-ribose 1-phosphate + Thymine = thymidine + phosphate
Mass and charge balanced.
Compounds:
- 2-deoxy-alpha-D-ribose 1-phosphate (MNXM1108138; chebi:57259), C5H9O7P, charge -2, SMILES O=P([O-])([O-])O[C@@H]1C[C@H](O)[C@@H](CO)O1
- Thymine (MNXM1369303; seedM:cpd00151), C5H6N2O2, charge 0, SMILES CC1C=NC(=O)NC1=O
- thymidine (MNXM420; chebi:17748), C10H14N2O5, charge 0, SMILES CC1=CN([C@H]2C[C@H](O)[C@@H](CO)O2)C(=O)NC1=O
- phosphate (MNXM9; chebi:43474), HO4P, charge -2, SMILES [H]OP(=O)([O-])[O-]

The same reaction in each source database:
- ModelSEED: Phosphate + Thymidine = Thymine + deoxyribose-1-phosphate
- ModelSEED: Phosphate + Thymidine = Thymine + DEOXY-RIBOSE-1P

Names: thymidine:phosphate deoxy-alpha-D-ribosyltransferase; R01570; Thymidine:orthophosphate deoxyribosyltransferase; thymidine phosphorylase; thymidine-orthophosphate deoxyribosyltransferase; THYM-PHOSPH-RXN.c; animal growth regulators, blood platelet-derived endothelial cell growth factors; blood platelet-derived endothelial cell growth factor; deoxythymidine phosphorylase; gliostatins; pyrimidine deoxynucleoside phosphorylase; pyrimidine phosphorylase; thymidine:phosphate deoxy-D-ribosyltransferase; pyrimidine-nucleoside phosphorylase
EC numbers: 2.4.2.2 (pyrimidine-nucleoside phosphorylase); 2.4.2.4 (thymidine phosphorylase)
Source identifiers: ModelSEED rxn01146, ModelSEED rxn27328
MetaNetX MNXR197783
